Sodium Chloride
Nauphoeta cinerea, Comparative Toxicogenomics Database, MeSH D012965

Interactions in context:
- [Methylmercury Compounds co-treated with Sodium Chloride] results in increased expression of CAT mRNA (PMID 32007422)
- [Methylmercury Compounds co-treated with Sodium Chloride] results in increased expression of GSTD1 mRNA (PMID 32007422)
